Chloroeremomycin biosynthetic gene cluster (DoBISCUIT) (part 2 of 2)

strain A82846UV37B

- hpgT ORF17 (Chlor_00180, AJ223998 44960-43644, -): aminotransferase. Hpg Dpg; 2.1 modification addition of extender units; EC 2.6.1.-
  note: similar to aminotransferase
  PMID 9545426: Sequencing and analysis of genes involved in the biosynthesis of a vancomycin group antibiotic. (Chem Biol. , 1998) PMID 11137816: Biosynthesis of L-p-hydroxyphenylglycine, a non-proteinogenic amino acid constituent of peptide antibiotics. (Chem Biol. , 2000) Curator's comment: [PMID: 9545426](1998) chloroeremomycin生合成 gene clusterの報告。 ORF17(511aa): Amino transferase 配列解析のみ。本文に詳細記載なし。 --- [PMID: 11137816](2000) L-p-hydroxyphenylglycine(Hpg)はvancomycinグループの抗生物質のaglyconeで構造的役割をする。L-Hpgを生合成する経路に提唱された酵素の特徴づけを、chloroeremomycin生合成gene clusterのタンパクで確認している。 ORF17は多くのamino acid transaminasesに配列相同性があるので、p-hydroxybenzoylformate → L-Hpgへの変換を触媒するp-hydroxyphenylglycine transaminase (HpgT)であると仮定。 ORF17はHmoと同様にN末maltose binding protein(MBP) fusion proteinとして発現、精製し、補酵素PLPと共にアッセイに使用した。 まず、HpgTにより L-Hpg + p-hydroxyphenylpyruvate → p-hydroxybenzoylformate + tyrosine をもたらす逆方向反応が実証された。 次に順方向が検討され、p-hydroxymandelate(Hmo基質), L-tyrosine, Hmo, HpgTでの反応で、p-hydroxybenzoylformate(Hmo産物) と L-Hpgが形成された。 また、HmaS基質であるp-hydroxybenzoylformateがHpgTの反応に関与することから、HmaS, Hmo, HpgTの3酵素による触媒サイクルが確立された。 その他のアミノ供与体またはアミノ受容体で、HpgTの基質特異性が検討されている。3-Cl-L-tyrosineもアミノ供与体として受け入れられる。 prephenate ↓ prephenate dehydrogenase (ORF1) p-hydroxyphenylpyruvate ↓ 4-hydroxymandelate synthase (ORF21, HmaS) L-p-hydroxymandelate ↓ p-hydroxymandelate oxidase (ORF22, Hmo) p-hydroxybenzoylformate ↓ L-p-hydroxyphenylglycine transaminase (ORF17, HpgT) + L-Tyr L-p-hydroxyphenylglycine + p-hydroxyphenylpyruvate --- [PMIDなし]Biosynthes
- cepJ ORF18 (Chlor_00190, AJ223998 45178-46008, +): putative thioesterase. Bht unusual type; 1.4 Other
  note: similar to haloperoxidase
  PMID 9545426: Sequencing and analysis of genes involved in the biosynthesis of a vancomycin group antibiotic. (Chem Biol. , 1998) PMID 12596194: Vancomycin assembly: nature's way. (Angew Chem Int Ed Engl. , 2003) Curator's comment: [PMID: 9545426](1998) chloroeremomycin生合成 gene clusterの報告。 ORF18(276aa): Non-heme halogenase 配列解析のみ。non-heme haloperoxidasesに相同性を示す。 --- [PMID: 12596194](2003) グリコペプチド系抗生物質の生合成に関するレビュー。 chloroeremomycin-producing (Cep) A. orientalis由来約40genesのうち、明らかにグリコペプチド生合成経路に割り当てられる30genesを、タンパク名、予測された or 知られた機能、酵素活性の補助基質・補因子などと共にリスト化している。 >Orf18 metabolic pathway : beta-hydroxytyrosine protein name : CepJ function : thioesterase クローニングと精製はされたことがあるが、解析は不明。 Related Reference ACC Q939Y3 NITE Balhi_00220 PmId PMID 11880037: Glycopeptide biosynthesis in Amycolatopsis mediterranei DSM5908: function of a halogenase and a haloperoxidase/perhydrolase. (Chem Biol. , 2002) PMID 19998400: The thioesterase Bhp is involved in the formation of beta-hydroxytyrosine during balhimycin biosynthesis in Amycolatopsis balhimycina. (Chembiochem. , 2010) Curator's comment: BLAST id88% Amycolatopsis balhimycina_bhp Putative hydrolase --- [PMID: 11880037](2002) bhaAの8.5kb下流にあるORF(bhp)が明らかになった。BhaAとBhpはbalhimycin生合成でのClの取り込みを担う酵素として検討され、BhaAのみがこれに必要とされることがわかった。 bhpでのin-frame deletion mutant(OP696)はbalhimycinを産生しなかったが、beta-hydroxytyrosineを補充するとbalhimycin産生を回復した。 よってbhpはbalhimycinの前駆体であるbeta-hydroxytyrosineの生合成に関与する。 Bhpのアミノ酸配列にputative thioesterase domainが検出されることから、thioester結合の加水分解によりBps
- cepK ORF19 (Chlor_00200, AJ223998 46005-47747, +): putative L-tyrosine--PCP ligase/peptidyl carrier protein putative L-tyrosyl-PCP synthetase/peptidyl carrier protein. Bht; 1.4 Other
  note: similar to peptide synthetase
  modules and substrates: B1 tyrosine
  domain order (lower case is inactive): A - PCP
  PMID 9545426: Sequencing and analysis of genes involved in the biosynthesis of a vancomycin group antibiotic. (Chem Biol. , 1998) PMID 12596194: Vancomycin assembly: nature's way. (Angew Chem Int Ed Engl. , 2003) PMID 21890635: Role of MbtH-like proteins in the adenylation of tyrosine during aminocoumarin and vancomycin biosynthesis. (J Biol Chem. , 2011) Curator's comment: [PMID: 9545426](1998) chloroeremomycin生合成 gene clusterの報告。 ORF19(580aa): Peptide synthetase 配列解析のみ。 --- [PMID: 12596194](2003) グリコペプチド系抗生物質の生合成に関するレビュー。 chloroeremomycin-producing (Cep) A. orientalis由来約40genesのうち、明らかにグリコペプチド生合成経路に割り当てられる30genesを、タンパク名、予測された or 知られた機能、酵素活性の補助基質・補因子などと共にリスト化している。 >Orf19 metabolic pathway : beta-hydroxytyrosine protein name : CepK function : NRPS cofactors or cosubstrates : CoA, ATP クローニングと精製はされたことがあるが、解析はされていない。 --- [PMID: 21890635](2011) aminocoumarin抗生物質やグリコペプチド系抗生物質の生合成において、Tyrアデニル化酵素はその活性にモル比率1:1のMbtH-like proteinを必要とする。 Tyrアデニル化酵素として使用されているPCZA361.18がこのORFに相当する。対応するMbtH-like proteinとして使用されているOrf1vanは、vancomycin cluster gene(Vanco_00110)である。 Related Reference ACC Q939Y2 NITE Balhi_00230 PmId PMID 11932455: Nonribosomal biosynthesis of vancomycin-type antibiotics: a heptapeptide backbone and eight peptide synthetase modules. (Microbiology. , 2002) PMID 20519494: Structural characterization of OxyD, a cytochrome P450 involved in beta-hydroxytyrosine formation in vancomycin biosynthesis. (J Biol Chem. , 2010) Curator's comment: BLAST id85% Amycolatopsis balhimycina_bpsD Pep
- cepL ORF20 (Chlor_00210, AJ223998 47763-48956, +): putative cytochrome P450. Bht; 2.1 modification addition of extender units
  note: similar to P450 related oxidase/hydroxylase
  PMID 9545426: Sequencing and analysis of genes involved in the biosynthesis of a vancomycin group antibiotic. (Chem Biol. , 1998) PMID 12596194: Vancomycin assembly: nature's way. (Angew Chem Int Ed Engl. , 2003) Curator's comment: [PMID: 9545426](1998) chloroeremomycin生合成 gene clusterの報告。 ORF20(397aa): P450-related oxidase 配列解析のみ。ion-heme binding motifを含んでいる。 --- [PMID: 12596194](2003) グリコペプチド系抗生物質の生合成に関するレビュー。 chloroeremomycin-producing (Cep) A. orientalis由来約40genesのうち、明らかにグリコペプチド生合成経路に割り当てられる30genesを、タンパク名、予測された or 知られた機能、酵素活性の補助基質・補因子などと共にリスト化している。 >Orf20 metabolic pathway : beta-hydroxytyrosine protein name : CepL function : hydroxylation cofactor : NADPH クローニングと精製はされたことがあるが、解析はされていない。 Related Reference ACC Q939Y1 NITE Balhi_00240 PmId PMID 15342578: Biosynthesis of chloro-beta-hydroxytyrosine, a nonproteinogenic amino acid of the peptidic backbone of glycopeptide antibiotics. (J Bacteriol. , 2004) PMID 20519494: Structural characterization of OxyD, a cytochrome P450 involved in beta-hydroxytyrosine formation in vancomycin biosynthesis. (J Biol Chem. , 2010) Curator's comment: BLAST id91% Amycolatopsis balhimycina_oxyD Putative P450 monooxygenase --- [PMID: 15342578](2004) oxyDはbeta-hydroxytyrosine(beta-HT)形成に関与するbhp, bpsDとオペロンを形成することから、この経路への関与を調査。 oxyDのin-frame deletion mutant株OP090は活性のある化合物を産生できなかったが、oxyD geneでの相補によりbalhimycin産生を回復する。 ・oxyD deletion mutant OP090 ・bhp deletion mutant OP696 ・bpsD disruption mutant BpsD-cat ・null mutant JR1 (blocked in HPG and DPG synthe
- hmaS ORF21 (Chlor_00220, AJ223998 49201-50274, +): 4-hydroxymandelate synthase. Hpg; 2.1 modification addition of extender units; EC 1.13.11.46
  note: similar to hydroxyphenyl pyruvate dioxygenase
  PMID 9545426: Sequencing and analysis of genes involved in the biosynthesis of a vancomycin group antibiotic. (Chem Biol. , 1998) PMID 11137816: Biosynthesis of L-p-hydroxyphenylglycine, a non-proteinogenic amino acid constituent of peptide antibiotics. (Chem Biol. , 2000) PMID 18215022: Two roads diverged: the structure of hydroxymandelate synthase from Amycolatopsis orientalis in complex with 4-hydroxymandelate. (Biochemistry. , 2008) Curator's comment: [PMID: 9545426](1998) chloroeremomycin生合成 gene clusterの報告。 ORF21(357aa): Hydroxyphenyl Pyruvate dioxygenase 配列解析のみ。 --- [PMID: 11137816](2000) L-p-hydroxyphenylglycine(Hpg)はvancomycinグループの抗生物質のaglyconeで構造的役割をする。L-p-hydroxyphenylglycineを生合成する経路に提唱された酵素の特徴づけを、chloroeremomycin生合成gene clusterのタンパクで確認している。 ORF21のアミノ酸配列は、酸化的チロシン分解の際にp-hydroxyphenylpyruvate → homogentisateへの変換を触媒するp-hydroxyphenylpyruvate dioxygenasesに似ている。 ORF21をN末His-tag付きapo型タンパクとして精製。過剰FeCl2でpreincubationすることでholo型を再構成し実験に使用している。このholo酵素は反応液中アスコルビン酸により活性型となる。 holo-ORF21は、p-hydroxyphenylpyruvate → p-hydroxymandelateへの変換を触媒することをHPLCで確認。L-p-hydroxyphenylglycine生合成経路の次の酵素ORF22(Hmo)とのin situ couplingにより、ベンジル位でのhydroxylateは立体特異的で、L-p-hydroxymandelateが得られることも確立されている。 Chorobaら(2000)も関連した報告をしていることが引用されているが、PubMedに未登録の論文である。この論文での命名に揃えて、ORF21は4-hydroxymandelate synthase(HmaS)と名付けられている。 prephenate ↓ prephenate dehydrogenase (ORF1) p-hydroxyphenylpyruvate ↓ 4-hydroxymandelate synthase (ORF21, HmaS) L-p-hydroxymandelate ↓ p-hydroxymandelate oxidase (ORF22, Hmo) p-hydroxybenz
- hmo ORF22 (Chlor_00230, AJ223998 50271-51344, +): 4-hydroxymandelate oxidase. Hpg; 2.1 modification addition of extender units; EC 1.1.3.46
  note: similar to glycolate oxidase
  PMID 9545426: Sequencing and analysis of genes involved in the biosynthesis of a vancomycin group antibiotic. (Chem Biol. , 1998) PMID 11137816: Biosynthesis of L-p-hydroxyphenylglycine, a non-proteinogenic amino acid constituent of peptide antibiotics. (Chem Biol. , 2000) PMID 12240298: Characterisation of a hydroxymandelate oxidase involved in the biosynthesis of two unusual amino acids occurring in the vancomycin group of antibiotics. (Chem Commun (Camb). , 2001) Curator's comment: [PMID: 9545426](1998) chloroeremomycin生合成 gene clusterの報告。 ORF22(357aa): Glycolate oxidase 配列解析のみ。本文に詳細記載なし。 --- [PMID: 11137816](2000) L-p-hydroxyphenylglycine(Hpg)はvancomycinグループの抗生物質のaglyconeで構造的役割をする。L-p-hydroxyphenylglycineを生合成する経路に提唱された酵素の特徴づけを、chloroeremomycin生合成gene clusterのタンパクで確認している。 Hmo(ORF22)をmaltose binding protein (MBP)とのfusion proteinとしてクローニングし、活性測定に使用。反応産物はHPLCのretention timeの一致で判断されている。 Hmoにより、D,L-p-hydroxymandelateの半分がp-hydroxybenzoylformateへと変換された。 D- and L-mandelateを基質とすると、L-mandelateのみがbenzoylformateへと変換された。 以上から拡大解釈して、Hmoの基質にL-p-hydroxymandelateを割り当てた。 p-hydroxyphenylpyruvateはHmoによって変換されず、HmaS(ORF21)とHmoの両方があるときにp-hydroxybenzoylformateまで変換された。この論文で、HmaSはp-hydroxyphenylpyruvate → p-hydroxymandelateへの変換を触媒することが確認されている。 prephenate ↓ prephenate dehydrogenase (ORF1) p-hydroxyphenylpyruvate ↓ 4-hydroxymandelate synthase (ORF21, HmaS) L-p-hydroxymandelate ↓ L-p-hydroxymandelate oxidase (ORF22, Hmo) p-hydroxybenzoylformate ↓ L-p-hydroxyphenylglycine transaminase (ORF17, HpgT) L-p-
- evaA ORF23 (Chlor_00240, AJ223998 51344-52759, +): dTDP-4-keto-6-deoxy-D-glucose 2,3-dehydratase. L-4-epivancosamine; 2.3 modification addition of sugar moiety
  note: similar to sugar biosynthesis gene
  PMID 9545426: Sequencing and analysis of genes involved in the biosynthesis of a vancomycin group antibiotic. (Chem Biol. , 1998) PMID 11035791: Deoxysugars in glycopeptide antibiotics: enzymatic synthesis of TDP-L-epivancosamine in chloroeremomycin biosynthesis. (Proc Natl Acad Sci U S A. , 2000) PMID 23473392: Structure of EvaA: a paradigm for sugar 2,3-dehydratases. (Biochemistry. , 2013) Curator's comment: [PMID: 9545426](1998) chloroeremomycin生合成 gene clusterの報告。 ORF23(471aa): 2,3 Dehydratase 配列解析のみ。NDP-4-epi-vancosamineの生合成への関与が割り当てられている。 --- [PMID: 11035791](2000) dTDP-4-keto-6-deoxy-D-glucoseからdTDP-L-epivancosamineを生合成する5つの酵素を、E.coliで発現・精製し、特徴づけしている。 ORF23はdTDP-6-deoxy-4-keto-D-glucoseを基質として、2,6-dideoxy-3,4-diketo-dTDP sugarの分解化合物をもたらした。ORF23とORF25の組み合わせは、C-3アミノ基がequatorialなdTDP-3-amino-2,3,6-trideoxy-D-threo-hexopyranos-4-uloseをもたらした。 すべての結果から提唱されている経路は次の通り。 dTDP-4-keto-6-deoxy-D-glucose ↓ ORF23(EvaA): C-2 deoxygenation ↓ ORF25(EvaB): C-3 amination dTDP-3-amino-2,3,6-trideoxy-D-threo-hexopyranos-4-ulose ↓ ORF14(EvaC): C-3 methylation dTDP-3-amino-2,3,6-trideoxy-3-C-methyl-D-erythro-hexopyranos-4-ulose ↓ ORF26(EvaD): C-5 epimerization ↓ ORF24(EvaE): C-4 ketoreduction dTDP-L-epivancosamine --- [PMID: 23473392](2013) 本文未確認。 EvaAの構造解析。 EvaAは2量体で、2つのdTDP-sugar binding pockets A and Bが各subunitに存在する。site-directed mutagenesis実験と活性分析に基づき、pocket Aがactive siteとして機能し、pocket Bは遺伝子複製現象の残遺物であると思われる。
- evaE ORF24 (Chlor_00250, AJ223998 52761-53738, +): dTDP-hexose C-4 ketoreductase. L-4-epivancosamine equatorial-OH; 2.3 modification addition of sugar moiety
  note: similar to dTDP-dehydrogenase
  PMID 9545426: Sequencing and analysis of genes involved in the biosynthesis of a vancomycin group antibiotic. (Chem Biol. , 1998) PMID 11035791: Deoxysugars in glycopeptide antibiotics: enzymatic synthesis of TDP-L-epivancosamine in chloroeremomycin biosynthesis. (Proc Natl Acad Sci U S A. , 2000) Curator's comment: [PMID: 9545426](1998) chloroeremomycin生合成 gene clusterの報告。 ORF24(325aa): 4-Ketoreductase 配列解析のみ。NDP-4-epi-vancosamineの生合成への関与が割り当てられている。 --- [PMID: 11035791](2000) dTDP-4-keto-6-deoxy-D-glucoseからdTDP-L-epivancosamineを生合成する5つの酵素を、E.coliで発現・精製し、特徴づけしている。 ORF26でdTDP-3-amino-2,3,6-trideoxy-3-C-methyl-D-erythro-hexopyranos-4-uloseを反応させると、分子量は変わらないがchromatographyだと明らかに異なる化合物をもたらしたことから、ORF26はC-5 epimeraseとして機能すると予測された。C-5での重水素の取り込みで、これを確認している。 さらにORF24と補助基質NADPHを追加して反応させると、dTDP-L-epivancosamineが得られた。 すべての結果から提唱されている経路は次の通り。 dTDP-4-keto-6-deoxy-D-glucose ↓ ORF23(EvaA): C-2 deoxygenation ↓ ORF25(EvaB): C-3 amination dTDP-3-amino-2,3,6-trideoxy-D-threo-hexopyranos-4-ulose ↓ ORF14(EvaC): C-3 methylation dTDP-3-amino-2,3,6-trideoxy-3-C-methyl-D-erythro-hexopyranos-4-ulose ↓ ORF26(EvaD): C-5 epimerization ↓ ORF24(EvaE): C-4 ketoreduction dTDP-L-epivancosamine
- evaB ORF25 (Chlor_00260, AJ223998 53735-54844, +): dTDP-hexose C-3 aminotransferase. L-4-epivancosamine; 2.3 modification addition of sugar moiety; EC 2.6.1.-
  note: similar to sugar biosynthesis gene
  PMID 9545426: Sequencing and analysis of genes involved in the biosynthesis of a vancomycin group antibiotic. (Chem Biol. , 1998) PMID 11035791: Deoxysugars in glycopeptide antibiotics: enzymatic synthesis of TDP-L-epivancosamine in chloroeremomycin biosynthesis. (Proc Natl Acad Sci U S A. , 2000) Curator's comment: [PMID: 9545426](1998) chloroeremomycin生合成 gene clusterの報告。 ORF25(369aa): Sugar biosynthesis 配列解析のみ。NDP-4-epi-vancosamineの生合成への関与が割り当てられている。 --- [PMID: 11035791](2000) dTDP-4-keto-6-deoxy-D-glucoseからdTDP-L-epivancosamineを生合成する5つの酵素を、E.coliで発現・精製し、特徴づけしている。 ORF23はdTDP-6-deoxy-4-keto-D-glucoseを基質として、2,6-dideoxy-3,4-diketo-dTDP sugarの分解化合物をもたらした。ORF23とORF25の組み合わせは、C-3アミノ基がequatorialなdTDP-3-amino-2,3,6-trideoxy-D-threo-hexopyranos-4-uloseをもたらした。 ORF25の補酵素としてPLPを使用。amino donorとして6つのアミノ酸を調査し、L-Gluが好まれた補助基質であると同定した。 すべての結果から提唱されている経路は次の通り。 dTDP-4-keto-6-deoxy-D-glucose ↓ ORF23(EvaA): C-2 deoxygenation ↓ ORF25(EvaB): C-3 amination dTDP-3-amino-2,3,6-trideoxy-D-threo-hexopyranos-4-ulose ↓ ORF14(EvaC): C-3 methylation dTDP-3-amino-2,3,6-trideoxy-3-C-methyl-D-erythro-hexopyranos-4-ulose ↓ ORF26(EvaD): C-5 epimerization ↓ ORF24(EvaE): C-4 ketoreduction dTDP-L-epivancosamine
- evaD ORF26 (Chlor_00270, AJ223998 54868-55485, +): dTDP-3-amino-4-keto-2,3,6-trideoxy-3-C-methyl-D-glucose 5-epimerase. L-4-epivancosamine; 2.3 modification addition of sugar moiety; EC 5.1.3.-
  note: similar to epimerase
  PMID 9545426: Sequencing and analysis of genes involved in the biosynthesis of a vancomycin group antibiotic. (Chem Biol. , 1998) PMID 11035791: Deoxysugars in glycopeptide antibiotics: enzymatic synthesis of TDP-L-epivancosamine in chloroeremomycin biosynthesis. (Proc Natl Acad Sci U S A. , 2000) PMID 12077451: Purification, crystallization and preliminary structural studies of dTDP-4-keto-6-deoxy-glucose-5-epimerase (EvaD) from Amycolatopsis orientalis, the fourth enzyme in the dTDP-L-epivancosamine biosynthetic pathway. (Acta Crystallogr D Biol Crystallogr. , 2002) PMID 15159413: The position of a key tyrosine in dTDP-4-Keto-6-deoxy-D-glucose-5-epimerase (EvaD) alters the substrate profile for this RmlC-like enzyme. (J Biol Chem. , 2004) Curator's comment: [PMID: 9545426](1998) chloroeremomycin生合成 gene clusterの報告。 ORF26(205aa): 3,5-Epimerase 配列解析のみ。NDP-4-epi-vancosamineの生合成への関与が割り当てられている。 --- [PMID: 11035791](2000) dTDP-4-keto-6-deoxy-D-glucoseからdTDP-L-epivancosamineを生合成する5つの酵素を、E.coliで発現・精製し、特徴づけしている。 ORF26でdTDP-3-amino-2,3,6-trideoxy-3-C-methyl-D-erythro-hexopyranos-4-uloseを反応させると、分子量は変わらないがchromatographyだと明らかに異なる化合物をもたらしたことから、ORF26はC-5 epimeraseとして機能すると予測された。C-5での重水素の取り込みで、これを確認している。 すべての結果から提唱されている経路は次の通り。 dTDP-4-keto-6-deoxy-D-glucose ↓ ORF23(EvaA): C-2 deoxygenation ↓ ORF25(EvaB): C-3 amination dTDP-3-amino-2,3,6-trideoxy-D-threo-hexopyranos-4-ulose ↓ ORF14(EvaC): C-3 methylation dTDP-3-amino-2,3,6-trideoxy-3-C-methyl-D-erythro-hexopyranos-4-ulose ↓ ORF26(EvaD): C-5 
- dpgA ORF27 (Chlor_00280, AJ223998 55678-56796, +): polyketide synthase. type III PKS Dpg; 1.1 PKS
  note: similar to chalcone synthase
  modules and substrates: C1
  domain order (lower case is inactive): CHS
  PMID 9545426: Sequencing and analysis of genes involved in the biosynthesis of a vancomycin group antibiotic. (Chem Biol. , 1998) PMID 11752437: Glycopeptide antibiotic biosynthesis: enzymatic assembly of the dedicated amino acid monomer (S)-3,5-dihydroxyphenylglycine. (Proc Natl Acad Sci U S A. , 2001) PMID 12240210: Biosynthesis of the vancomycin group of antibiotics: characterisation of a type III polyketide synthase in the pathway to (S)-3,5-dihydroxyphenylglycine. (Chem Commun (Camb). , 2001) PMID 14744141: Role of the active site cysteine of DpgA, a bacterial type III polyketide synthase. (Biochemistry. , 2004) PMID 22492619: Chain elongation and cyclization in type III PKS DpgA. (Chembiochem. , 2012) Curator's comment: [PMID: 9545426](1998) chloroeremomycin生合成 gene clusterの報告。 ORF27(372aa): Chalcone synthase 配列解析のみ。詳細記載なし。 --- [PMID: 11752437](2001) chloroeremomycin産生株A. orientalis NRRL 18098由来dpgA-D(もともとはORFs 27-30としてリストされたもの)を、E. coliで発現・精製し、酵素活性と産物同定の実験に使用している。 DpgAはmalonyl-CoAから3,5-dihydroxyphenylacetyl-CoA(DPA-CoA)とCoASHを産生することがHPLC解析で確認された。DPA-CoAはかろうじて検出できる程度だが、DpgBを追加すると劇的に産生促進された。DpgB単独ではmalonyl-CoAを基質として活性を持たない。 DpgBの代わりにDpgDを加えてもDpgA活性に影響はなかったが、DpgA/DpgBにDpgDを加えるとさらに2倍の増加が見られた。 DpgA/DpgBによるmalonyl-CoA利用のkcat and Km値測定あり。 --- [PMIDなし]Biosynthesis of the di-meta-hydroxyphenylglycine constituent of the vancomycin-group antibiotic chloroeremomycin. Chemical Communications(2001) L-di-meta-hydroxyphenylglycine (DHPG)のありうる前駆体2つ ・di-meta-hydroxyphenylacetic acid ・(±
- dpgB ORF28 (Chlor_00290, AJ223998 56943-57596, +): enoyl-CoA hydratase. Dpg; 2.1 modification addition of extender units; EC 4.2.1.-
  note: similar to dehydratase
  PMID 9545426: Sequencing and analysis of genes involved in the biosynthesis of a vancomycin group antibiotic. (Chem Biol. , 1998) PMID 11752437: Glycopeptide antibiotic biosynthesis: enzymatic assembly of the dedicated amino acid monomer (S)-3,5-dihydroxyphenylglycine. (Proc Natl Acad Sci U S A. , 2001) Curator's comment: [PMID: 9545426](1998) chloroeremomycin生合成 gene clusterの報告。 ORF28(217aa): ? 配列解析のみ。詳細記載なし。 --- [PMID: 11752437](2001) chloroeremomycin産生株A. orientalis NRRL 18098由来dpgA-D(もともとはORFs 27-30としてリストされたもの)を、E. coliで発現・精製し、酵素活性と産物同定の実験に使用している。 DpgAはmalonyl-CoAから3,5-dihydroxyphenylacetyl-CoA(DPA-CoA)とCoASHを産生。DPA-CoAはかろうじて検出できる程度だが、DpgBを追加すると劇的に産生促進された。DpgB単独ではmalonyl-CoAを基質として活性を持たない。DpgA/DpgBによるmalonyl-CoA利用のkcat and Km値測定あり。 DpgBの代わりにDpgDを加えてもDpgA活性に影響はなかったが、DpgA/DpgBにDpgDを加えるとさらに2倍の増加が見られた。 DpgB and DpgDは、β-hydroxy acyl-CoA基質→α,β-enoyl-CoAsへの可逆的dehydrationを触媒するcrotonase superfamilyのメンバーに似ていることから、いくつかのenoyl-CoA and β-hydroxy acyl-CoA基質でテストされた。crotonyl- and β-methylcrotonyl-CoAでのhydratase活性が検出されたが、kcat値が低かったのでこれらは生理学的基質ではない。Dpg生合成では逆反応のdehydratasesとして働き、DPA-SR(R = DpgA or CoA)へのaromatizationを促進するのかもしれない。
- dpgC ORF29 (Chlor_00300, AJ223998 57593-58891, +): 3,5-dihydroxyphenylacetyl-CoA 1,2-dioxygenase. Dpg; 2.1 modification addition of extender units
  note: similar to enoyl hydratase
  PMID 9545426: Sequencing and analysis of genes involved in the biosynthesis of a vancomycin group antibiotic. (Chem Biol. , 1998) PMID 11752437: Glycopeptide antibiotic biosynthesis: enzymatic assembly of the dedicated amino acid monomer (S)-3,5-dihydroxyphenylglycine. (Proc Natl Acad Sci U S A. , 2001) PMID 15380180: DpgC is a metal- and cofactor-free 3,5-dihydroxyphenylacetyl-CoA 1,2-dioxygenase in the vancomycin biosynthetic pathway. (Chem Biol. , 2004) Curator's comment: [PMID: 9545426](1998) chloroeremomycin生合成 gene clusterの報告。 ORF29(378aa): Carnitine racemase 配列解析のみ。詳細記載なし。 --- [PMID: 11752437](2001) chloroeremomycin産生株A. orientalis NRRL 18098由来dpgA-D(もともとはORFs 27-30としてリストされたもの)を、E. coliで発現・精製し、酵素活性と産物同定の実験に使用している。 DpgAはmalonyl-CoAから3,5-dihydroxyphenylacetyl-CoA(DPA-CoA)とCoASHを産生することがHPLC解析で確認された。DPA-CoAはかろうじて検出できる程度だが、DpgBを追加すると劇的に産生促進された。 DpgA/DpgBの反応にDpgCを追加したときと、合成DPA-CoAとDpgCを反応させたときに、3,5-dihydroxyphenylglyoxylateの産生とCoASHの放出が見られた。 よってDpgCは、DPA-CoA → 3,5-dihydroxyphenylglyoxylateへの変換をする。 DpgCは嫌気下で活性を示さなかったのでoxygenaseであると示唆されたが、有機cofactorや金属イオンとの結合は見られなかった。 --- [PMID: 15380180](2004) DpgCによるDPA-CoA → 3,5-dihydroxyphenylglyoxylate (DPGx)への変換メカニズムをさらに調べている。DpgCは酸素移動過程によりthioester切断を媒介する1,2-dioxygenaseであることを確立している。
- dpgD ORF30 (Chlor_00310, AJ223998 58888-59691, +): enoyl-CoA hydratase. Dpg; 2.1 modification addition of extender units; EC 4.2.1.-
  note: similar to enoyl hydratase
  PMID 9545426: Sequencing and analysis of genes involved in the biosynthesis of a vancomycin group antibiotic. (Chem Biol. , 1998) PMID 11752437: Glycopeptide antibiotic biosynthesis: enzymatic assembly of the dedicated amino acid monomer (S)-3,5-dihydroxyphenylglycine. (Proc Natl Acad Sci U S A. , 2001) Curator's comment: [PMID: 9545426](1998) chloroeremomycin生合成 gene clusterの報告。 ORF30(267aa): Carnitine racemase 配列解析のみ。詳細記載なし。 --- [PMID: 11752437](2001) chloroeremomycin産生株A. orientalis NRRL 18098由来dpgA-D(もともとはORFs 27-30としてリストされたもの)を、E. coliで発現・精製し、酵素活性と産物同定の実験に使用している。 DpgAはmalonyl-CoAから3,5-dihydroxyphenylacetyl-CoA(DPA-CoA)とCoASHを産生。DPA-CoAはかろうじて検出できる程度だが、DpgBを追加すると劇的に産生促進された。DpgB単独ではmalonyl-CoAを基質として活性を持たない。DpgA/DpgBによるmalonyl-CoA利用のkcat and Km値測定あり。 DpgBの代わりにDpgDを加えてもDpgA活性に影響はなかったが、DpgA/DpgBにDpgDを加えるとさらに2倍の増加が見られた。 DpgB and DpgDは、β-hydroxy acyl-CoA基質→α,β-enoyl-CoAsへの可逆的dehydrationを触媒するcrotonase superfamilyのメンバーに似ていることから、いくつかのenoyl-CoA and β-hydroxy acyl-CoA基質でテストされた。crotonyl- and β-methylcrotonyl-CoAでのhydratase活性が検出されたが、kcat値が低かったのでこれらは生理学的基質ではない。Dpg生合成では逆反応のdehydratasesとして働き、DPA-SR(R = DpgA or CoA)へのaromatizationを促進するのかもしれない。
- Chlor_00320 (AJ223998 59813-60901, +): putative phospho-2-dehydro-3-deoxyheptonate aldolase putative 3-deoxy-D-arabino-heptulosonate 7-phosphate synthase putative DAHP synthase. Bht Hpg Dpg; 2.1 modification addition of extender units; EC 2.5.1.54
  note: similar to phospho-2-dehydro-3-deoxyheptonate aldolase
  PMID 9545426: Sequencing and analysis of genes involved in the biosynthesis of a vancomycin group antibiotic. (Chem Biol. , 1998) Curator's comment: chloroeremomycin生合成 gene clusterの報告。 ORF31(362aa): Phospho-2-dehydro-3-Deoxyheptonate aldolase 配列解析のみ。詳細記載なし。 Related Reference ACC Q799B0 NITE Balhi_00360 PmId PMID 20570618: Increased glycopeptide production after overexpression of shikimate pathway genes being part of the balhimycin biosynthetic gene cluster. (Metab Eng. , 2010) Curator's comment: BLAST id85% Amycolatopsis balhimycina_ald Phospho-2-dehydro-3-deoxyheptonate aldolase(EC:2.5.1.54) 3-deoxy-D-arabino-heptulosonate 7-phosphate synthase (dahp) と prephenate dehydrogenase (pdh)についての特徴づけ。 balhimycinのaglycone骨格となるアミノ酸(Bht, Hpg, Dpg)は、直接的または間接的にshikimate経路に由来する。shikimate経路の律速酵素Dahp synthaseをコードするdahpの追加コピーを発現した株は、グリコペプチド生産性が3倍に改善された。逆にdahpのdeletion mutant株はbalhimycin産生で有意な減少をもたらした。 ACC Q6TZ04 PmId Curator's comment: BLAST id60% Amycolatopsis methanolica_aroF Phospho-2-dehydro-3-deoxyheptonate aldolase (EC:2.5.1.54) DAHP-synthaseを2つ(aroG, aroF)もっている。それぞれを発現させ、活性をみたり、何により阻害されるかを確認している。 aroG(DS1:plant-type DAHP synthase[Q6TZ03]) aroF(DS2:E. coli-type DAHP synthase[Q6TZ04]) ACC P0AB91 PmId PMID 1682314: ( , ) PMID 8778789: ( , ) Curator's comment: BLAST id54% Escherichia coli (strain K12)_aroG Phospho-2-dehydro-3-deoxyheptonate aldolase, Phe-sensitive (EC:2.5.1.54)
- Chlor_00330 (Chlor_00330, AJ223998 62434-60908, -): 
- Chlor_00340 (Chlor_00340, AJ223998 62662-66672, +): 
- Chlor_00350 (Chlor_00350, AJ223998 66816-67127, +): 
- Chlor_00360 (Chlor_00360, AJ223998 67145-67990, +): 
- Chlor_00370 (Chlor_00370, AJ223998 68577-68029, -): 
- Chlor_00380 (Chlor_00380, AJ223998 69987-68599, -): 
- Chlor_00390 (Chlor_00390, AJ223998 71471-69984, -): 